Organism: Rattus norvegicus
Source: CORUM 5.0

Subunits:
- Kcna1
- Syt1

Complex: Kcna1-Syt1 complex